Organism: Homo sapiens
Source: UniProt keyword, keyword

Members (9):
1. APOB, APOBR, APOC2, APOF, APOO, LDLR, LSR, MSR1, PLA2G7

Category: LDL